oleanolate biosynthesis

Source: MetaCyc pathway diagram

Identifier: PWY-7069

Processes:
1. (3S)-2,3-epoxy-2,3-dihydrosqualene => β-amyrin
   catalysed by: β-amyrin synthase; RsM2; lupeol/lupan-3β,20-diol synthase; glutinol synthase; α-amyrin synthase / β-amyrin synthase; bAS1; triterpene synthase; friedelin synthase; RsM1; α/β-amyrin synthase; taraxerol synthase; δ-amyrin synthase
2. NADPH + O2 + β-amyrin + H+ => erythrodiol + H2O + NADP+
   catalysed by: β-amyrin 28-oxidase [multifunctional]
3. NADPH + erythrodiol + O2 + H+ => NADP+ + 2 H2O + oleanolic aldehyde
   catalysed by: β-amyrin 28-oxidase [multifunctional]
4. NADPH + O2 + oleanolic aldehyde => H2O + NADP+ + oleanolate
   catalysed by: β-amyrin 28-oxidase [multifunctional]
